Targeted Neoadjuvant Therapies in HR+/HER2−Breast Cancers: Challenges for Improving pCR
Targeted Neoadjuvant Therapies in HR+/HER2−Breast Cancers: Challenges for Improving pCR. Nandini Dey, et al. Cancers (Basel). 2021 Feb;13(3):458. PMC7866155, F1

Key nodal points of mitosis and apoptosis in hormone receptor-positive (HR+)/human epidermal growth factor receptor 2-negative (HER2−) breast cancers (HR+/HER2−BC): major signaling pathways involved in proliferation and apoptosis in an HR+/HER2−BC tumor cell are presented. In a HR+/HER2−BC tumor cell, the major pro-proliferative signal involved in genomic and nongenomic functions of estrogen, which in the background of wild type TP53, transcriptionally regulates cell cycle via Cyclin D1. Cyclin D is a bona fide partner of CDK4/6. CDK4/6 is a key target in estrogen receptor-positive breast cancer (ER+BC). Cellular signals from the PI3K pathway are the primary survival pathway of the tumor cells, and activating (oncogenic/pathogenic) alterations of different nodes of the PI3K pathway, including PIK3CA, PIK3R1/R2, AKT, PTEN, are reported in approximately 70% of ER+BC. The most common antiapoptotic signal has been reported to be mediated via BCL2, and the protein is overexpressed in approximately 80% of ER+BC. Major signals in a HR+/HER2−BC tumor cell are presented in separate blocks. MDM4, a structural homolog of MDM2 that can form a heterocomplex with MDM2 and potentiate the ubiquitylation of p53. Please note that despite the conservation, the RING domain of MDMX has no detectable ubiquitin-ligase activity itself. MDM4 lacks an E3 ligase activity, but through heterodimerization, it regulates MDM2 enzymatic proficiency.

Candidate Homo sapiens genes, from OCR of the figure and alias matching: NODAL, BCL2, PTEN, MDM2, CDK4, CDK6
